MNXR143044: Two disacharide linked murein units, pentapeptide crosslinked tetrapeptide (A2pm->D-ala) (middle of chain) exchange

Reaction: two disacharide linked murein units, pentapeptide crosslinked tetrapeptide (A2pm->D-ala) (middle of chain) (MNXM88338) [side 1] = two disacharide linked murein units, pentapeptide crosslinked tetrapeptide (A2pm->D-ala) (middle of chain) (MNXM88338) [side 2]
Mass and charge balanced. Transport between compartments.

The same reaction in each source database:
- BiGG EX_murein5px4p_e (Two disacharide linked murein units, pentapeptide crosslinked tetrapeptide (A2pm->D-ala) (middle of chain) exchange): Two disacharide linked murein units, pentapeptide crosslinked tetrapeptide (A2pm->D-ala) (middle of chain) [model boundary] = Two disacharide linked murein units, pentapeptide crosslinked tetrapeptide (A2pm->D-ala) (middle of chain) [extracellular]
